A lipid-related gene of Caenorhabditis elegans (LIPID MAPS Proteome Database).

GO process: GPI anchor biosynthetic process (IEA)
Domains: Glycosyl transferase, family 1; PIGA, GPI anchor biosynthesis

The entry described above is piga-1, Protein PIGA-1 (Caenorhabditis elegans).